Text mining of the figure suggests these Homo sapiens genes: MDC1, RNF8, RNF168, RIF1, BRCA1, RAD51

Caption: . Regulation of double-strand break repair pathway choice. 53BP1: p53-binding protein 1; BRCA1: breast cancer type 1 susceptibility protein; CCDC98: coiled-coil domain-containing protein 98; HR: homologous recombination; MDC1: mediator of DNA damage checkpoint protein 1; NHEJ: non-homologous end-joining; pH2AX: phospho-histone H2AX; P: phosphorylated; PTIP: Pax transactivation domain-interacting protein; RAP80: receptor associated protein 80; RIF1: replication timing regulatory factor 1; RNF: RING finger protein; Ub: ubiquitin; UIM: ubiquitin-interacting motif.
Paper: Regulation of DNA double-strand break repair pathway choice: a new focus on 53BP1. Fan ZHANG, et al. J Zhejiang Univ Sci B. 2021 Jan 15;22(1):38-46. PMC7818013, F3
Pathway figure: DNA double-strand break repair pathway choice: a new focus on 53BP1
